Data on one enzyme class from the literature (BRENDA)
Reaction: ATP + 2-epi-5-epi-valiolone = ADP + 2-epi-5-epi-valiolone 7-phosphate
Natural substrates and products in Actinoplanes sp.: ATP + 2-epi-5-epi-valiolone -> ADP + 2-epi-5-epi-valiolone 7-phosphate (the enzyme is involved in the biosynthesis of acarbose) [Zhang 2002]
Substrates and products in Actinoplanes sp.: ATP + 1-epi-2-epi-5-epi-valiolol -> ? [Zhang 2002]; ATP + 2-epi-5-epi-valiolol -> ? [Zhang 2002]; ATP + 2-epi-5-epi-valiolone -> ADP + 2-epi-5-epi-valiolone 7-phosphate [Zhang 2002]
Function in Actinoplanes sp.: physiological function (the enzyme is involved in the biosynthesis of acarbose) [Zhang 2002]
Cloning in Actinoplanes sp.: expressed in strains of Streptomyces lividans 66 strains 1326, TK23, and TK64 [Zhang 2002]
Purification in Actinoplanes sp.: His-tagged AcbM protein [Zhang 2002]
Natural substrates and products in Actinoplanes sp. 50/110: ATP + 2-epi-5-epi-valiolone -> ADP + 2-epi-5-epi-valiolone 7-phosphate (the enzyme is involved in the biosynthesis of acarbose) [Zhang 2002]
Substrates and products in Actinoplanes sp. 50/110: ATP + 1-epi-2-epi-5-epi-valiolol -> ? [Zhang 2002]; ATP + 2-epi-5-epi-valiolol -> ? [Zhang 2002]; ATP + 2-epi-5-epi-valiolone -> ADP + 2-epi-5-epi-valiolone 7-phosphate [Zhang 2002]

Enzyme: EC 2.7.1.188: 2-epi-5-epi-valiolone 7-kinase.
Class: Transferases > Transferring phosphorus-containing groups > Phosphotransferases with an alcohol group as acceptor
Synonyms: AcbM
Protein in Actinoplanes sp.: acbM (Q8RIS8) [Zhang 2002]
Names used in Actinoplanes sp.: AcbM [Zhang 2002]
Protein in Actinoplanes sp. 50/110: acbM (Q8RIS8) [Zhang 2002]

References:
[Zhang 2002] Zhang, C.S.; Stratmann, A.; Block, O.; Brückner, R.; Podeschwa, M.; Altenbach, H.J.; Wehmeier, U.F.; Piepersberg, W. Biosynthesis of the C(7)-cyclitol moiety of acarbose in Actinoplanes species SE50/110. 7-O-Phosphorylation of the initial cyclitol precursor leads to proposal of a new biosynthetic pathway (2002), J. Biol. Chem., 277, 22853-22862.